Thermodynamics of the reactions of glycine-oxaloacetate transaminase (EC 2.6.1.35), NIST TECRDB

glycine(aq) + oxaloacetate(aq) = glyoxylate(aq) + L-aspartate(aq)
  Gibbs R.G.; Morris J.G.; Biochem. J.; 99 27P (1966).
  - K' 0.016, T 298.15 K, pH 7.1, rating D